SBML model, repository systemsomicslab/MSLipidMapper: Metabolism of lipids (part 6 of 11)

Organism: Schizosaccharomyces pombe 972h-
Annotated as: Reactome R-SPO-556833, GO:0006629

This event has been computationally inferred from an event that has been demonstrated in another species.The inference is based on the homology mapping from PANTHER. Briefly, reactions for which all involved PhysicalEntities (in input, output and catalyst) have a mapped orthologue/paralogue (for complexes at least 75% of components must have a mapping) are inferred to the other species. High level events are also inferred for these events to allow for easier navigation.More details and caveats of the event inference in Reactome. For details on PANTHER see also: http://www.pantherdb.org/about.jsp

38. DGAT2L6,L7P transfer acyl group from acyl-CoA to DAG, forming TAG: acyl-CoA [cytosol] [cytosol] + DAG [endoplasmic reticulum membrane] [endoplasmic reticulum membrane] => CoA-SH [cytosol] [cytosol] + TAG [endoplasmic reticulum membrane] [endoplasmic reticulum membrane]
   catalyst: dga1 [endoplasmic reticulum membrane] [endoplasmic reticulum membrane] (species_11080588)
   Reactome R-SPO-8848580, GO:0004144, EC 2.3.1.20
   This event has been computationally inferred from an event that has been demonstrated in another species.The inference is based on the homology mapping from PANTHER. Briefly, reactions for which all involved PhysicalEntities (in input, output and catalyst) have a mapped orthologue/paralogue (for complexes at least 75% of components must have a mapping) are inferred to the other species. High level events are also inferred for these events to allow for easier navigation.More details and caveats of the event inference in Reactome. For details on PANTHER see also: http://www.pantherdb.org/about.jsp
39. SGPP1,2 dephosphorylate sphingoid-1-phosphates: S1P [cytoplasm] [cytoplasm] + H2O [cytosol] [cytosol] => Pi [cytosol] [cytosol] + SPG [cytosol] [cytosol]
   catalyst: SGPP [endoplasmic reticulum membrane] [endoplasmic reticulum membrane]
   Reactome R-SPO-428664, GO:0042392
   This event has been computationally inferred from an event that has been demonstrated in another species.The inference is based on the homology mapping from PANTHER. Briefly, reactions for which all involved PhysicalEntities (in input, output and catalyst) have a mapped orthologue/paralogue (for complexes at least 75% of components must have a mapping) are inferred to the other species. High level events are also inferred for these events to allow for easier navigation.More details and caveats of the event inference in Reactome. For details on PANTHER see also: http://www.pantherdb.org/about.jsp
40. PI5P is phosphorylated to PI(4,5)P2 by PIP4K2 dimers in the nucleus: ATP [nucleoplasm] [nucleoplasm] + PI5P [nucleoplasm] [nucleoplasm] => ADP [nucleoplasm] [nucleoplasm] + PI(4,5)P2 [nucleoplasm] [nucleoplasm]
   catalyst: PIP4K2 dimers [nucleoplasm] [nucleoplasm]
   Reactome R-SPO-6811522, GO:0016309, EC 2.7.1.149
   This event has been computationally inferred from an event that has been demonstrated in another species.The inference is based on the homology mapping from PANTHER. Briefly, reactions for which all involved PhysicalEntities (in input, output and catalyst) have a mapped orthologue/paralogue (for complexes at least 75% of components must have a mapping) are inferred to the other species. High level events are also inferred for these events to allow for easier navigation.More details and caveats of the event inference in Reactome. For details on PANTHER see also: http://www.pantherdb.org/about.jsp
41. Gly-3-P+FAD->DHAP+FADH2 (catalyzed by mitochondrial Gly-Phos dehydrogenase): FAD [mitochondrial matrix] [mitochondrial matrix] + G3P [mitochondrial matrix] [mitochondrial matrix] => FADH2 [mitochondrial matrix] [mitochondrial matrix] + DHAP [mitochondrial matrix] [mitochondrial matrix]
   catalyst: GPD2 [mitochondrial inner membrane] [mitochondrial inner membrane]
   Reactome R-SPO-188467, GO:0006127, GO:0004368, EC 1.1.5.3
   This event has been computationally inferred from an event that has been demonstrated in another species.The inference is based on the homology mapping from PANTHER. Briefly, reactions for which all involved PhysicalEntities (in input, output and catalyst) have a mapped orthologue/paralogue (for complexes at least 75% of components must have a mapping) are inferred to the other species. High level events are also inferred for these events to allow for easier navigation.More details and caveats of the event inference in Reactome. For details on PANTHER see also: http://www.pantherdb.org/about.jsp
42. ARSA removes sulfate from SM3: H2O [lysosomal lumen] [lysosomal lumen] + SM3 [lysosomal lumen] [lysosomal lumen] => LacCer [lysosomal lumen] [lysosomal lumen] + SO4(2-) [lysosomal lumen] [lysosomal lumen]
   catalyst: active ARSA:Ca2+ [lysosomal lumen] [lysosomal lumen]
   Reactome R-SPO-9840949, GO:0004098, EC 3.1.6.8
   This event has been computationally inferred from an event that has been demonstrated in another species.The inference is based on the homology mapping from PANTHER. Briefly, reactions for which all involved PhysicalEntities (in input, output and catalyst) have a mapped orthologue/paralogue (for complexes at least 75% of components must have a mapping) are inferred to the other species. High level events are also inferred for these events to allow for easier navigation.More details and caveats of the event inference in Reactome. For details on PANTHER see also: http://www.pantherdb.org/about.jsp
43. ACP6 hydrolyses MYS-LPA: H2O [mitochondrial matrix] [mitochondrial matrix] + MYS-LPA [mitochondrial matrix] [mitochondrial matrix] => Pi [mitochondrial matrix] [mitochondrial matrix] + 1-MMG [mitochondrial matrix] [mitochondrial matrix]
   catalyst: ACP6 [mitochondrial matrix] [mitochondrial matrix]
   Reactome R-SPO-8878654, GO:0052642, EC 3.1.3.106
   This event has been computationally inferred from an event that has been demonstrated in another species.The inference is based on the homology mapping from PANTHER. Briefly, reactions for which all involved PhysicalEntities (in input, output and catalyst) have a mapped orthologue/paralogue (for complexes at least 75% of components must have a mapping) are inferred to the other species. High level events are also inferred for these events to allow for easier navigation.More details and caveats of the event inference in Reactome. For details on PANTHER see also: http://www.pantherdb.org/about.jsp
44. 1-acyl LPC is hydrolyzed to GPCho by PLA2G4C: 1-acyl LPC [endoplasmic reticulum membrane] [endoplasmic reticulum membrane] + H2O [cytosol] [cytosol] => LCFA(-) [endoplasmic reticulum membrane] [endoplasmic reticulum membrane] + GPCho [cytosol] [cytosol]
   catalyst: Homologues of PLA2G4C [endoplasmic reticulum membrane] [endoplasmic reticulum membrane]
   Reactome R-SPO-1482696, GO:0004622, EC 3.1.1.5
   This event has been computationally inferred from an event that has been demonstrated in another species.The inference is based on the homology mapping from PANTHER. Briefly, reactions for which all involved PhysicalEntities (in input, output and catalyst) have a mapped orthologue/paralogue (for complexes at least 75% of components must have a mapping) are inferred to the other species. High level events are also inferred for these events to allow for easier navigation.More details and caveats of the event inference in Reactome. For details on PANTHER see also: http://www.pantherdb.org/about.jsp
45. D-beta hydroxybutyrate+NAD+ <=> acetoacetate+NADH+H+: bHBA [mitochondrial matrix] [mitochondrial matrix] + NAD+ [mitochondrial matrix] [mitochondrial matrix] => NADH [mitochondrial matrix] [mitochondrial matrix] + H+ [mitochondrial matrix] [mitochondrial matrix] + ACA [mitochondrial matrix] [mitochondrial matrix]
   catalyst: BDH1 tetramer [mitochondrial matrix] [mitochondrial matrix]
   Reactome R-SPO-73920, GO:0003858, EC 1.1.1.30
   This event has been computationally inferred from an event that has been demonstrated in another species.The inference is based on the homology mapping from PANTHER. Briefly, reactions for which all involved PhysicalEntities (in input, output and catalyst) have a mapped orthologue/paralogue (for complexes at least 75% of components must have a mapping) are inferred to the other species. High level events are also inferred for these events to allow for easier navigation.More details and caveats of the event inference in Reactome. For details on PANTHER see also: http://www.pantherdb.org/about.jsp
46. ETA is phosphorylated to PETA by CHK/ETNK: ATP [cytosol] [cytosol] + ETA [cytosol] [cytosol] => PETA [cytosol] [cytosol] + ADP [cytosol] [cytosol]
   catalyst: CHK dimer [cytosol] [cytosol]
   Reactome R-SPO-1483222, GO:0004305, EC 2.7.1.82
   This event has been computationally inferred from an event that has been demonstrated in another species.The inference is based on the homology mapping from PANTHER. Briefly, reactions for which all involved PhysicalEntities (in input, output and catalyst) have a mapped orthologue/paralogue (for complexes at least 75% of components must have a mapping) are inferred to the other species. High level events are also inferred for these events to allow for easier navigation.More details and caveats of the event inference in Reactome. For details on PANTHER see also: http://www.pantherdb.org/about.jsp
47. ENPP7 hydrolyzes sphingomyelin: SPHM d18:1 [plasma membrane] [plasma membrane] + H2O [cytosol] [cytosol] => CERA [plasma membrane] [plasma membrane] + H+ [cytosol] [cytosol] + ChoP [plasma membrane] [plasma membrane]
   catalyst: ENPP7 [plasma membrane] [plasma membrane]
   Reactome R-SPO-1640164, GO:0004767, EC 3.1.4.12
   This event has been computationally inferred from an event that has been demonstrated in another species.The inference is based on the homology mapping from PANTHER. Briefly, reactions for which all involved PhysicalEntities (in input, output and catalyst) have a mapped orthologue/paralogue (for complexes at least 75% of components must have a mapping) are inferred to the other species. High level events are also inferred for these events to allow for easier navigation.More details and caveats of the event inference in Reactome. For details on PANTHER see also: http://www.pantherdb.org/about.jsp
48. FITM1 binds TAGs: fit1 [endoplasmic reticulum membrane] [endoplasmic reticulum membrane] (species_11085862) + TAG [cytosol] [cytosol] => FITM1:TAGs [endoplasmic reticulum membrane] [endoplasmic reticulum membrane]
   catalyst: fit1 [endoplasmic reticulum membrane] [endoplasmic reticulum membrane] (species_11085862)
   Reactome R-SPO-9942190, GO:0170007
   This event has been computationally inferred from an event that has been demonstrated in another species.The inference is based on the homology mapping from PANTHER. Briefly, reactions for which all involved PhysicalEntities (in input, output and catalyst) have a mapped orthologue/paralogue (for complexes at least 75% of components must have a mapping) are inferred to the other species. High level events are also inferred for these events to allow for easier navigation.More details and caveats of the event inference in Reactome. For details on PANTHER see also: http://www.pantherdb.org/about.jsp
49. Btn-ACACB:2Mn2+ polymer carboxylates Ac-CoA to form Mal-CoA: ATP [cytosol] [cytosol] + HCO3- [cytosol] [cytosol] + Ac-CoA [cytosol] [cytosol] => ADP [cytosol] [cytosol] + H+ [cytosol] [cytosol] + Mal-CoA [cytosol] [cytosol] + Pi [cytosol] [cytosol]
   catalyst: Btn-ACACB:2Mn2+ polymer [mitochondrial outer membrane] [mitochondrial outer membrane]
   stimulator: CIT [cytosol] [cytosol]
   Reactome R-SPO-8876889, GO:0055089, GO:0003989, EC 6.4.1.2
   This event has been computationally inferred from an event that has been demonstrated in another species.The inference is based on the homology mapping from PANTHER. Briefly, reactions for which all involved PhysicalEntities (in input, output and catalyst) have a mapped orthologue/paralogue (for complexes at least 75% of components must have a mapping) are inferred to the other species. High level events are also inferred for these events to allow for easier navigation.More details and caveats of the event inference in Reactome. For details on PANTHER see also: http://www.pantherdb.org/about.jsp
50. PI3P is phosphorylated to PI(3,5)P2 by PIP5K1A/B at the plasma membrane: ATP [cytosol] [cytosol] + PI3P [plasma membrane] [plasma membrane] => ADP [cytosol] [cytosol] + PI(3,5)P2 [plasma membrane] [plasma membrane]
   catalyst: its3 [cytosol] [cytosol]
   Reactome R-SPO-1676134, GO:0000285, EC 2.7.1.150
   This event has been computationally inferred from an event that has been demonstrated in another species.The inference is based on the homology mapping from PANTHER. Briefly, reactions for which all involved PhysicalEntities (in input, output and catalyst) have a mapped orthologue/paralogue (for complexes at least 75% of components must have a mapping) are inferred to the other species. High level events are also inferred for these events to allow for easier navigation.More details and caveats of the event inference in Reactome. For details on PANTHER see also: http://www.pantherdb.org/about.jsp
51. AWAT2 transfers PALM from PALM-CoA to HXOL, forming palmityl palmitate ester: PALM-CoA [cytosol] [cytosol] + HXOL [cytosol] [cytosol] => CoA-SH [cytosol] [cytosol] + PALM-PALM [cytosol] [cytosol]
   catalyst: dga1 [endoplasmic reticulum membrane] [endoplasmic reticulum membrane] (species_11076647)
   Reactome R-SPO-8848582, GO:0047196, EC 2.3.1.75
   This event has been computationally inferred from an event that has been demonstrated in another species.The inference is based on the homology mapping from PANTHER. Briefly, reactions for which all involved PhysicalEntities (in input, output and catalyst) have a mapped orthologue/paralogue (for complexes at least 75% of components must have a mapping) are inferred to the other species. High level events are also inferred for these events to allow for easier navigation.More details and caveats of the event inference in Reactome. For details on PANTHER see also: http://www.pantherdb.org/about.jsp
52. PLA2G4A (cPLA2) hydrolyzes phosphatidylcholine: AA-PC [endoplasmic reticulum membrane] [endoplasmic reticulum membrane] + H2O [cytosol] [cytosol] => AA [cytosol] [cytosol] + H+ [cytosol] [cytosol] + LysoPtdCho [endoplasmic reticulum membrane] [endoplasmic reticulum membrane]
   catalyst: Active PLA2:phosphatidylcholine [endoplasmic reticulum membrane] [endoplasmic reticulum membrane]
   Reactome R-SPO-111883, GO:0004623, EC 3.1.1.4
   This event has been computationally inferred from an event that has been demonstrated in another species.The inference is based on the homology mapping from PANTHER. Briefly, reactions for which all involved PhysicalEntities (in input, output and catalyst) have a mapped orthologue/paralogue (for complexes at least 75% of components must have a mapping) are inferred to the other species. High level events are also inferred for these events to allow for easier navigation.More details and caveats of the event inference in Reactome. For details on PANTHER see also: http://www.pantherdb.org/about.jsp
53. Reduction of presqualene diphosphate to form squalene: H+ [cytosol] [cytosol] + NADPH [cytosol] [cytosol] + PSQPP [cytosol] [cytosol] => SQNE [cytosol] [cytosol] + NADP+ [cytosol] [cytosol] + PPi [cytosol] [cytosol]
   catalyst: FDFT:Mg2+ [endoplasmic reticulum membrane] [endoplasmic reticulum membrane]
   Reactome R-SPO-191402, GO:0051996, EC 2.5.1.21
   This event has been computationally inferred from an event that has been demonstrated in another species.The inference is based on the homology mapping from PANTHER. Briefly, reactions for which all involved PhysicalEntities (in input, output and catalyst) have a mapped orthologue/paralogue (for complexes at least 75% of components must have a mapping) are inferred to the other species. High level events are also inferred for these events to allow for easier navigation.More details and caveats of the event inference in Reactome. For details on PANTHER see also: http://www.pantherdb.org/about.jsp
54. PI3P is phosphorylated to PI(3,4)P2 by PIP4K2/5K1 at the plasma membrane: ATP [cytosol] [cytosol] + PI3P [plasma membrane] [plasma membrane] => ADP [cytosol] [cytosol] + PI(3,4)P2 [plasma membrane] [plasma membrane]
   catalyst: PIP4K2/5K1 [cytosol] [cytosol]
   Reactome R-SPO-1676145, GO:0052811, EC 2.7.1
   This event has been computationally inferred from an event that has been demonstrated in another species.The inference is based on the homology mapping from PANTHER. Briefly, reactions for which all involved PhysicalEntities (in input, output and catalyst) have a mapped orthologue/paralogue (for complexes at least 75% of components must have a mapping) are inferred to the other species. High level events are also inferred for these events to allow for easier navigation.More details and caveats of the event inference in Reactome. For details on PANTHER see also: http://www.pantherdb.org/about.jsp
55. DHAP is converted to G3P by GPD1/GPD1L: DHAP [cytosol] [cytosol] + NADH [cytosol] [cytosol] + H+ [cytosol] [cytosol] => NAD+ [cytosol] [cytosol] + G3P [cytosol] [cytosol]
   catalyst: GPD1/GPD1L homodimer [cytosol] [cytosol]
   Reactome R-SPO-75889, GO:0047952, EC 1.1.1.94
   This event has been computationally inferred from an event that has been demonstrated in another species.The inference is based on the homology mapping from PANTHER. Briefly, reactions for which all involved PhysicalEntities (in input, output and catalyst) have a mapped orthologue/paralogue (for complexes at least 75% of components must have a mapping) are inferred to the other species. High level events are also inferred for these events to allow for easier navigation.More details and caveats of the event inference in Reactome. For details on PANTHER see also: http://www.pantherdb.org/about.jsp
56. PG is hydrolysed to 2-acyl LPG by PLA2G4B (IM): PG [mitochondrial inner membrane] [mitochondrial inner membrane] + H2O [mitochondrial matrix] [mitochondrial matrix] => 2-acyl LPG [mitochondrial inner membrane] [mitochondrial inner membrane] + LCFA(-) [mitochondrial inner membrane] [mitochondrial inner membrane]
   catalyst: PLA2G [mitochondrial inner membrane] [mitochondrial inner membrane]
   Reactome R-SPO-1482847, GO:0008970, EC 3.1.1.32
   This event has been computationally inferred from an event that has been demonstrated in another species.The inference is based on the homology mapping from PANTHER. Briefly, reactions for which all involved PhysicalEntities (in input, output and catalyst) have a mapped orthologue/paralogue (for complexes at least 75% of components must have a mapping) are inferred to the other species. High level events are also inferred for these events to allow for easier navigation.More details and caveats of the event inference in Reactome. For details on PANTHER see also: http://www.pantherdb.org/about.jsp
57. PI3P is dephosphorylated to PI by MTM proteins at the late endosome membrane: H2O [cytosol] [cytosol] + PI3P [late endosome membrane] [late endosome membrane] => PI [late endosome membrane] [late endosome membrane] + Pi [cytosol] [cytosol]
   catalyst: MTM1,MTMR2,MTMR4,MTMR7 [cytosol] [cytosol]
   Reactome R-SPO-1675795, GO:0004438, EC 3.1.3.64
   This event has been computationally inferred from an event that has been demonstrated in another species.The inference is based on the homology mapping from PANTHER. Briefly, reactions for which all involved PhysicalEntities (in input, output and catalyst) have a mapped orthologue/paralogue (for complexes at least 75% of components must have a mapping) are inferred to the other species. High level events are also inferred for these events to allow for easier navigation.More details and caveats of the event inference in Reactome. For details on PANTHER see also: http://www.pantherdb.org/about.jsp
58. Formation of Malonyl-CoA from Acetyl-CoA (liver): ATP [cytosol] [cytosol] + HCO3- [cytosol] [cytosol] + Ac-CoA [cytosol] [cytosol] => ADP [cytosol] [cytosol] + H+ [cytosol] [cytosol] + Mal-CoA [cytosol] [cytosol] + Pi [cytosol] [cytosol]
   catalyst: Btn-ACACA [cytosol] [cytosol]
   stimulator: CIT [cytosol] [cytosol]
   Reactome R-SPO-200555, GO:0003989, EC 6.4.1.2
   This event has been computationally inferred from an event that has been demonstrated in another species.The inference is based on the homology mapping from PANTHER. Briefly, reactions for which all involved PhysicalEntities (in input, output and catalyst) have a mapped orthologue/paralogue (for complexes at least 75% of components must have a mapping) are inferred to the other species. High level events are also inferred for these events to allow for easier navigation.More details and caveats of the event inference in Reactome. For details on PANTHER see also: http://www.pantherdb.org/about.jsp
59. 4-cholesten-7alpha, 12alpha-diol-3-one is reduced to 5beta-cholesten-7alpha, 12alpha-diol-3-one: 4CHOL7a,12aDONE [endoplasmic reticulum membrane] [endoplasmic reticulum membrane] + H+ [cytosol] [cytosol] + NADPH [cytosol] [cytosol] => 5beta-cholesten-7alpha, 12alpha-diol-3-one [cytosol] [cytosol] + NADP+ [cytosol] [cytosol]
   catalyst: Homologues of AKR1D1 [cytosol] [cytosol]
   Reactome R-SPO-192067, GO:0008106, EC 1.1.1.2
   This event has been computationally inferred from an event that has been demonstrated in another species.The inference is based on the homology mapping from PANTHER. Briefly, reactions for which all involved PhysicalEntities (in input, output and catalyst) have a mapped orthologue/paralogue (for complexes at least 75% of components must have a mapping) are inferred to the other species. High level events are also inferred for these events to allow for easier navigation.More details and caveats of the event inference in Reactome. For details on PANTHER see also: http://www.pantherdb.org/about.jsp
60. LTA4H:Zn2+ hydrolyses 16S,17S-epoxy-DHA to (N)PD1: 16S,17S-epoxy-DHA [cytosol] [cytosol] + H2O [cytosol] [cytosol] => (N)PD1 [cytosol] [cytosol]
   catalyst: LTA4H:Zn2+ [cytosol] [cytosol]
   Reactome R-SPO-9024890, GO:0004301, EC 3.3.2.10
   This event has been computationally inferred from an event that has been demonstrated in another species.The inference is based on the homology mapping from PANTHER. Briefly, reactions for which all involved PhysicalEntities (in input, output and catalyst) have a mapped orthologue/paralogue (for complexes at least 75% of components must have a mapping) are inferred to the other species. High level events are also inferred for these events to allow for easier navigation.More details and caveats of the event inference in Reactome. For details on PANTHER see also: http://www.pantherdb.org/about.jsp
61. Two FAPP molecules dimerize to form presqualene diphosphate: 2 FAPP [cytosol] [cytosol] => PSQPP [cytosol] [cytosol] + PPi [cytosol] [cytosol]
   catalyst: FDFT:Mg2+ [endoplasmic reticulum membrane] [endoplasmic reticulum membrane]
   Reactome R-SPO-191405, GO:0051996, EC 2.5.1.21
   This event has been computationally inferred from an event that has been demonstrated in another species.The inference is based on the homology mapping from PANTHER. Briefly, reactions for which all involved PhysicalEntities (in input, output and catalyst) have a mapped orthologue/paralogue (for complexes at least 75% of components must have a mapping) are inferred to the other species. High level events are also inferred for these events to allow for easier navigation.More details and caveats of the event inference in Reactome. For details on PANTHER see also: http://www.pantherdb.org/about.jsp
62. Mevalonate is phosphorylated to mevalonate-5-phosphate: ATP [cytosol] [cytosol] + MVA [cytosol] [cytosol] => MVA5P [cytosol] [cytosol] + ADP [cytosol] [cytosol] + H+ [cytosol] [cytosol]
   catalyst: MVK dimer [cytosol] [cytosol]
   Reactome R-SPO-191380, GO:0004496, EC 2.7.1.36
   This event has been computationally inferred from an event that has been demonstrated in another species.The inference is based on the homology mapping from PANTHER. Briefly, reactions for which all involved PhysicalEntities (in input, output and catalyst) have a mapped orthologue/paralogue (for complexes at least 75% of components must have a mapping) are inferred to the other species. High level events are also inferred for these events to allow for easier navigation.More details and caveats of the event inference in Reactome. For details on PANTHER see also: http://www.pantherdb.org/about.jsp
63. PA is hydrolysed to 1-acyl LPA by PLA2[1]: PA [endoplasmic reticulum membrane] [endoplasmic reticulum membrane] + H2O [cytosol] [cytosol] => LCFA(-) [endoplasmic reticulum membrane] [endoplasmic reticulum membrane] + 1-acyl LPA [cytosol] [cytosol]
   catalyst: PLA2(1) [cytosol] [cytosol]
   Reactome R-SPO-1482656, GO:0004623, EC 3.1.1.4
   This event has been computationally inferred from an event that has been demonstrated in another species.The inference is based on the homology mapping from PANTHER. Briefly, reactions for which all involved PhysicalEntities (in input, output and catalyst) have a mapped orthologue/paralogue (for complexes at least 75% of components must have a mapping) are inferred to the other species. High level events are also inferred for these events to allow for easier navigation.More details and caveats of the event inference in Reactome. For details on PANTHER see also: http://www.pantherdb.org/about.jsp
64. PI4KB binds to ARF1/3:GTP at the Golgi membrane: ARF1:GTP [Golgi membrane] [Golgi membrane] + pik1 [cytosol] [cytosol] => ARF1/3:GTP:PI4KB [Golgi membrane] [Golgi membrane]
   catalyst: ARF1:GTP [Golgi membrane] [Golgi membrane]
   Reactome R-SPO-1676152, GO:0098744
   This event has been computationally inferred from an event that has been demonstrated in another species.The inference is based on the homology mapping from PANTHER. Briefly, reactions for which all involved PhysicalEntities (in input, output and catalyst) have a mapped orthologue/paralogue (for complexes at least 75% of components must have a mapping) are inferred to the other species. High level events are also inferred for these events to allow for easier navigation.More details and caveats of the event inference in Reactome. For details on PANTHER see also: http://www.pantherdb.org/about.jsp
65. Cho is phosphorylated to PCho by CHK dimer: ATP [cytosol] [cytosol] + Cho [cytosol] [cytosol] => ADP [cytosol] [cytosol] + PCho [cytosol] [cytosol]
   catalyst: CHK dimer [cytosol] [cytosol]
   Reactome R-SPO-1483004, GO:0004103, EC 2.7.1.32
   This event has been computationally inferred from an event that has been demonstrated in another species.The inference is based on the homology mapping from PANTHER. Briefly, reactions for which all involved PhysicalEntities (in input, output and catalyst) have a mapped orthologue/paralogue (for complexes at least 75% of components must have a mapping) are inferred to the other species. High level events are also inferred for these events to allow for easier navigation.More details and caveats of the event inference in Reactome. For details on PANTHER see also: http://www.pantherdb.org/about.jsp
66. CDP-DAG is converted to PI by CDIPT: Ins [cytosol] [cytosol] + CDP-DAG [endoplasmic reticulum membrane] [endoplasmic reticulum membrane] => CMP [cytosol] [cytosol] + PI [endoplasmic reticulum membrane] [endoplasmic reticulum membrane]
   catalyst: CDIPT:Mg2+/Mn2+ [endoplasmic reticulum membrane] [endoplasmic reticulum membrane]
   Reactome R-SPO-1482976, GO:0003881, EC 2.7.8.11
   This event has been computationally inferred from an event that has been demonstrated in another species.The inference is based on the homology mapping from PANTHER. Briefly, reactions for which all involved PhysicalEntities (in input, output and catalyst) have a mapped orthologue/paralogue (for complexes at least 75% of components must have a mapping) are inferred to the other species. High level events are also inferred for these events to allow for easier navigation.More details and caveats of the event inference in Reactome. For details on PANTHER see also: http://www.pantherdb.org/about.jsp
67. ARV1 transports CHOL from ER membrane to plasma membrane: CHOL [endoplasmic reticulum membrane] [endoplasmic reticulum membrane] => CHOL [plasma membrane] [plasma membrane]
   catalyst: arv1 [endoplasmic reticulum membrane] [endoplasmic reticulum membrane]
   Reactome R-SPO-5250531, GO:0120015
   This event has been computationally inferred from an event that has been demonstrated in another species.The inference is based on the homology mapping from PANTHER. Briefly, reactions for which all involved PhysicalEntities (in input, output and catalyst) have a mapped orthologue/paralogue (for complexes at least 75% of components must have a mapping) are inferred to the other species. High level events are also inferred for these events to allow for easier navigation.More details and caveats of the event inference in Reactome. For details on PANTHER see also: http://www.pantherdb.org/about.jsp
68. LTA4H:Zn2+ hydrolyses 5S,6S-epoxy-18(R)-HEPE to 18(R)-RvE1: 5S,6S-epoxy-18(R)-HEPE [cytosol] [cytosol] + H2O [cytosol] [cytosol] => 18(R)-RvE1 [cytosol] [cytosol]
   catalyst: LTA4H:Zn2+ [cytosol] [cytosol]
   Reactome R-SPO-9018877, GO:0004301, EC 3.3.2.10
   This event has been computationally inferred from an event that has been demonstrated in another species.The inference is based on the homology mapping from PANTHER. Briefly, reactions for which all involved PhysicalEntities (in input, output and catalyst) have a mapped orthologue/paralogue (for complexes at least 75% of components must have a mapping) are inferred to the other species. High level events are also inferred for these events to allow for easier navigation.More details and caveats of the event inference in Reactome. For details on PANTHER see also: http://www.pantherdb.org/about.jsp